Organism: Arabidopsis thaliana
Source: AraCyc PMN 17

Reactions in order:
1. chorismate + L-glutamine => 4-amino-4-deoxychorismate + L-glutamate (EC 2.6.1.85)
   enzyme: aminodeoxychorismate synthase, encoded by ADCS (AT2G28880); evidence: PMID 14745019. Note: The protein sequence of the pABA synthase (PabA and PabB subunits) of E. coli was used to isolate the cDNA encoding the aminodeoxychorismate synthase (ADCS) in Arabidopsis thaliana. The enzyme was recombinant expressed in E. coli demonstrating the formation of 4-amino-4-deoxychorismate. Furthermore, the functional complementation of an E. coli double mutant and a yeast pABA synthase deletant confirmed that the cDNA indeed encoded for a functional enzyme. The recombinant protein overexpressed in E. coli showed no ADC lyase activity indicating that the second step towards pABA must be catalyzed by a different enzyme in plants. The monomeric protein is bipartite containing tandem domains homologous to the PabA and PabB subunits of the E. coli enzyme. No feedback inhibition of the enzyme was observed for neither pABA or folate which is in contrast to a closely related enzyme, anthranilate synthase [PMID 14745019].
2. 4-amino-4-deoxychorismate => H+ + 4-aminobenzoate + pyruvate (EC 4.1.3.38)
   enzyme: aminodeoxychorismate lyase, encoded by ADCL (AT5G57850); located in chloroplast; evidence: PMID 15500462, 14745019, 20851095. Note: The protein sequence of aminodeoxychorismate lyase (ADCL) of E. coli (PabC) was used to locate cognate ESTs and isolate the cDNA encoding the ADCL in Arabidopsis thaliana. The functional complementation of an E. coli mutant lacking ADC lyase activity confirmed that the cDNA indeed encoded for a functional enzyme [PMID 15500462]. The complemented enzyme was recombinant expressed in E. coli bearing the ADC synthase gene [PMID 14745019] demonstrating in this coupled assay the formation of p-aminobenzoate (pABA). The dimeric protein was not inhibited by physiological concentrations of folates, pABA, or pABAglucose ester. The plastidal subcellular localization was confirmed by import assays in isolated pea chloroplasts fusing the Arabidopsis ADCL cDNA to the green fluorescent protein (GFP) [PMID 15500462]. The function of this protein and the interaction of its two domains has been further characterized in vitro using recombinant proteins expressed in E.coli [PMID 20851095].
   enzyme: aminodeoxychorismate lyase, encoded by AT3G54970
3. GTP + H2O => H+ + formate + 7,8-dihydroneopterin 3'-triphosphate (EC 3.5.4.16)
   enzyme: GTP cyclohydrolase I, encoded by AT3G07270.1
4. 7,8-dihydroneopterin 3'-triphosphate + H2O => H+ + 7,8-dihydroneopterin 3'-phosphate + pyrophosphate (EC 3.6.1.67)
   enzyme: dihydroneopterin triphosphate pyrophosphohydrolase, encoded by AT1G68760; evidence: PMID 17804481, 12399474. Note: NUDX1 is a member of the nudix (NUcleotide DIphosphates linked to some moiety X) family of hydrolases. Although it was originally thought to act as an NADH pyrophosphatase based on assays performed in the presence of 5 mM Mn2+, subsequent analyses executed in the presence of Mg2+ indicate that in vivo this enzyme is may be bi-functional and active against 8-oxo-(d)GTP and dihydroneopterin triphosphate [PMID 15878881, 17804481, 15611104]. 8-oxo-(d)GTP can be formed spontaneously in the cell by reactive oxygen species. It can then be mis-incorporated into DNA or RNA and cause errors in DNA replication and transcription. Organisms, from bacteria to humans, therefore have enzymes like NUDX1 that can cleave the diphosphate group from these oxidized nucleotides and prevent them from being added to nascent DNA and RNA strands [PMID 17804481]. NUDX1 also has similarity to a bacterial enzyme involved in folate synthase that acts on DHNTP. NUDX1 can catalyze the formation of DHNP from this compound, but kinetic analyses of the enzyme demonstrate that it prefers 8-oxo-(d)GTP and other nucleoside triphosphates to NUDX1 may form a dimer under native conditions [PMID 12399474]. It has a kcat / Km of 1.0 x 10^4 s^-1 M^-1 [PMID 12399474].
5. 7,8-dihydroneopterin 3'-phosphate + H2O => D-erythro-7,8-dihydroneopterin + phosphate (EC 3.6.1)
   no enzyme is linked to this step in the database
6. D-erythro-7,8-dihydroneopterin => glycolaldehyde + 6-(hydroxymethyl)-7,8-dihydropterin (EC 4.1.2.25)
   enzyme: dihydroneopterin aldolase, encoded by AT5G62980, AT3G21730
7. 6-(hydroxymethyl)-7,8-dihydropterin + ATP => H+ + (7,8-dihydropterin-6-yl)methyl pyrophosphate + AMP (EC 2.7.6.3)
   enzyme: hydroxymethyldihydropterin pyrophosphokinase/ dihydropteroate synthase, encoded by HPPK/DHPS2 (AT1G69190); inhibited by sulfanilamide; located in cytosol; evidence: PMID 17289662. Note: The cDNA encoding a cytosolic form of the bifunctional hydroxymethyldihydropterin pyrophosphokinase/ dihydropteroate synthase (HPPK/DHPS) has been identified and characterized in Arabidopsis thaliana. The enzyme catalyzes two consecutive steps in the tetrahydrofolate biosynthetic pathway, i.e. the diphosphorylation of dihyropterin (HPPK activity) and the following incorporation of p-aminobenzoate (pABA) to finally form dihydropteroate (DHPS avtivity). The molecular function was confirmed by two lines of evidence, first the functional complementation of a yeast mutant and second by characterizing the recombinant protein expressed in and obtained from E. coli. This enzyme is located at a branchpoint of the tetrahydrofolate biosynthesis, therefore considered to have regulating impact on the pathway. The exclusive expression of the enzyme in the developing inflorescence indicates a function in sustaining the high rate of DNA synthesis during this process to boost folate supplies. In addition, a function related to oxidative stress has been proposed due to the decreased germination rate in the corresponding knock-out mutant seed during development. However, the in vivo function of the enzyme remains elusive as its mitochondrial counterpart (mitHPPK/DHPS - At4g3000) is considered to be sufficient to contribute to the folate biosynthesis. Therefore, the cytHPPK/DHPS is considered a unique feature in Arabidopsis probably created by a relatively recent gene duplication [PMID 17289662].
   enzyme: 2-amino-4-hydroxy-6-hydroxymethyldihydropteridine diphosphokinase, encoded by AT2G19180, AT4G30000
8. (7,8-dihydropterin-6-yl)methyl pyrophosphate + 4-aminobenzoate => 7,8-dihydropteroate + pyrophosphate (EC 2.5.1.15)
   enzyme: hydroxymethyldihydropterin pyrophosphokinase/ dihydropteroate synthase, encoded by HPPK/DHPS2 (AT1G69190); inhibited by sulfanilamide; located in cytosol; evidence: PMID 17289662. Note: The cDNA encoding a cytosolic form of the bifunctional hydroxymethyldihydropterin pyrophosphokinase/ dihydropteroate synthase (HPPK/DHPS) has been identified and characterized in Arabidopsis thaliana. The enzyme catalyzes two consecutive steps in the tetrahydrofolate biosynthetic pathway, i.e. the diphosphorylation of dihyropterin (HPPK activity) and the following incorporation of p-aminobenzoate (pABA) to finally form dihydropteroate (DHPS avtivity). The molecular function was confirmed by two lines of evidence, first the functional complementation of a yeast mutant and second by characterizing the recombinant protein expressed in and obtained from E. coli. This enzyme is located at a branchpoint of the tetrahydrofolate biosynthesis, therefore considered to have regulating impact on the pathway. The exclusive expression of the enzyme in the developing inflorescence indicates a function in sustaining the high rate of DNA synthesis during this process to boost folate supplies. In addition, a function related to oxidative stress has been proposed due to the decreased germination rate in the corresponding knock-out mutant seed during development. However, the in vivo function of the enzyme remains elusive as its mitochondrial counterpart (mitHPPK/DHPS - At4g3000) is considered to be sufficient to contribute to the folate biosynthesis. Therefore, the cytHPPK/DHPS is considered a unique feature in Arabidopsis probably created by a relatively recent gene duplication [PMID 17289662].
   enzyme: dihydropteroate synthase, encoded by AT2G19180, AT4G30000
9. L-glutamate + 7,8-dihydropteroate + ATP => H+ + 7,8-dihydrofolate monoglutamate + phosphate + ADP (EC 6.3.2.12)
   enzyme: dihydrofolate synthetase, encoded by DFA (AT5G41480); located in mitochondrial matrix; evidence: PMID 11752472. Note: The Arabidopsis genome was searched for sequences similar to dihydrofolate synthetase/folylpolyglutamate synthetase (DHFS/FPGS) signatures and four cDNA's were retrieved. The molecular functions of the cDNA's were tested by functional complementing mutant yeasts defect in either DHFS or FPGS activity. Protein extracts from the complemented yeast were used to confirm the specific function of the enzyme in vitro. One of the cDNA's, named AtDFA (At5g41480), encoded for the dihydrofolate synthetase (DHFS) in Arabidopsis thaliana catalyzing the conversion from 7,8-dihydropteroate to 7,8-dihydrofolate but did not exhibit any folypolylglutamate synthase activity [PMID 11752472]. The mitochondrial location of the enzymes marks this compartment as the only one with a complete set of all enzymes involved in folate biosynthesis.
10. a 7,8-dihydrofolate + NADPH + H+ => a tetrahydrofolate + NADP+ (EC 1.5.1.3)
   enzyme: Bifunctional dihydrofolate reductase-thymidylate synthase 2, encoded by AT4G34570
   enzyme: dihydrofolate reductase, encoded by AT2G21550, AT4G24380, AT2G16370

Genes (16): emb1997, ADCL, AT3G54970, AT3G07270, NUDX1, FOLB2, FOLB3, AT1G69190, AT2G19180, AT4G30000, GLA1, THY-2, AT2G21550, AT4G24380, THY-1, FOLB1

This is the pathway superpathway of tetrahydrofolate biosynthesis

Identifier: PWY-6612
Pathway class: Folate Biosynthesis
Sub-pathways: 4-aminobenzoate biosynthesis I; 6-hydroxymethyl-dihydropterin pyrophosphate biosynthesis I; tetrahydrofolate biosynthesis I
Linked pathways: 5,6,7,8-tetrahydrofolate -> folate polyglutamylation; chorismate -> chorismate biosynthesis I
